Complex: Smad3 homotrimer complex
Species: Mus musculus
Database: CORUM
Description: Smad3 forms homomers in the absence of Smad4.
Functions: positive regulation of transcription, DNA-templated; DNA binding; transforming growth factor beta receptor signaling pathway
Cell line: COS cells
Purification: electrophoretic mobility supershift assay
Reference: PMID 9670020

Subunits (1):
- Smad3 (SMAD family member 3): Mothers against decapentaplegic homolog 3
